Relations of Homo sapiens PRH1 in Comparative Toxicogenomics Database, through Pathway Commons
Gene-to-gene relations here were derived automatically, often by joining two papers through a shared chemical. They need not mean that one gene acts on the other.

PRH1 is affected by CGP 52608 [PMID 28238834]; N(alpha)-methyl-L-tryptophan [PMID 31054353]; aflatoxin B1 [PMID 27153756]; cyclosporin A [PMID 27989131]; sunitinib [PMID 31533062].
PRH1 is in a complex with RORA.